Curated chemical-gene interactions, Comparative Toxicogenomics Database
Organism: Homo sapiens

Interactions in context:
- TP53 protein affects the susceptibility to the compound (PMID 22926048)
- [the compound co-treated with Glucose deficiency] results in decreased activity of [XRCC5 protein binds to XRCC6 protein] (PMID 22926048)

Compound: 2-hydroxyethyl disulfide (MeSH C031319)
